naftopidil
Mus musculus, Comparative Toxicogenomics Database, MeSH C064357

Effects on cell and tissue processes:
- naftopidil inhibits the reaction [[9-cis-retinal results in increased cellular response to high light intensity] which results in increased cell death], in Photoreceptor Cells, Cell Line (PMID 24519941)
